YBR012W-A (SGD:S000002154)
GO-CAM causal activity model. Organism: Saccharomyces cerevisiae S288C.

Annotated activities:
- YBR012W-A has RNA binding [sequence similarity: PMID 9582191]
- YBR012W-A acts in retrotransposition [sequence similarity: PMID 9582191]
Other statements:
- YBR012W-A (located in retrotransposon nucleocapsid) [sequence similarity: PMID 9582191]